Network of gene interaction NF-KB pathway obtained from the subtraction of the control Hep-2 cells
Euphorbia tirucalli modulates gene expression in larynx squamous cell carcinoma. Gabriela Bueno Franco-Salla, et al. BMC Complement Altern Med. 2016;16:136. PMC4875670, F2

Network of gene interaction NF-KB pathway obtained from the subtraction of the control Hep-2 cells. Ingenuity Systems© software reveals a network of gene interactions associated with cancer, squamous cell tumor, benign tumor, apoptosis, proliferation, aggregation, morphology, viability, development and cell signaling, cell cycle control, cell membrane fusion, cleavage RNA fragment, protein transport, angiogenesis, activation of the complement system, innate immune response, release and activation of the calcium ion, inflammatory, antimicrobial response, inherited disorders, organ hypoplasia, oral cancer and laryngeal cancer process

Possible Homo sapiens genes, matched automatically to the figure's text: TCEA1, ZNF675, EDAR, CDC42SE1, DUSP9
